ADCY4: pathway-derived functional interactions
Reactome functional interaction network. Organism: Homo sapiens.

ADCY4 acts on and is acted on by [activation, catalysis, same complex, shared input] GNAL.
ADCY4 inhibits (-) and is acted on by [activation, catalysis, inhibition, same complex, shared input] GNAS.
ADCY4 is acted on by [activation, same complex, same reaction, shared input] GNAI1, GNAI2, GNAI3, GNAZ.
ADCY4 is acted on by [activation] EDN1, EDNRA, GNAO1, PRKCE.
ADCY4 is functionally linked, without direction, to [same complex, same reaction, shared input] GNAT3.
ADCY4 is functionally linked, without direction, to [same reaction] ADCY1, ADCY2, ADCY3, ADCY5, ADCY6, ADCY7, ADCY8, ADCY9, CALM3.